SEED subsystem: Staphylococcal pathogenicity islands SaPI

Remarkably, nearly all bacterial toxins associated with specific clinical conditions (toxinoses) are encoded by mobile genetic elements. Examples are the toxins responsible for diphtheria, anthrax, tetanus, botulism, cholera, toxic shock, scarlet fever, exfoliative dermatitis, food poisoning, travelers diarrhea, shigella dysentery, necrotizing pneumonia, and others. An interesting example of this phenomenon is the family of related staphylococcal pathogenicity islands (SaPI) encoding superantigens (SAgs). These are 15–20 kb elements that occupy constant positions in the chromosomes of toxigenic strains, and are characterized by certain phage-related features, namely genes encoding integrases, helicases, and terminases, and the presence of flanking direct repeats (Novick, 2003). The majority carry endotoxin genes, but some seem to harbor other genes potentially conferring selective advantage, e.g. SaGIm encodes a homolog of a ferrichrome-binding subunit (FhuD) of an ABC transporter (Kuroda et al., 2001). The prototype element for the entire group, SaPI1 of Staphylococcus aureus RN4282, located near tyrB, encodes Toxic shock syndrome toxin (TSST-1) plus two other SAgs, SEK and SEL (Ruzin et al., 2001). Some members of the family are capable of specific interactions with certain phages leading to excision, amplification, and encapsidation. Notably, some copies are located in the proximity of prophages.

With these elements being very variable, we relied mostly on their specific integration sites (att) in the S. aureus genome for classification (see Table 1 - access via green "Illustrations" tab on top of this page). For the published elements we tried to keep the names suggested in the original publication, for all others - names were projected in accordance with their att sites.
Note, that if you view Subsystem spreadsheet with “show clusters” activated, the clustering of the first gene of each element (Integrase, columns 6,7) with one of the possible integration sites (columns 1-5) will reveal the element type. There can be more than one element present per genome. Also, in several strains only a degenerated integrase gene is be present at the att site (a scar from previous integration events??)

Subsystem: Staphylococcal pathogenicity islands SaPI

This subsystem's description is:



For more information, please check out the description and the additional notes tabs, below

DiagramFunctional RolesSubsystem SpreadsheetDescriptionAdditional Notes 
Group Alias
Abbrev.Functional RoleReactionsScenario ReactionsGOLiterature
SubsetsColoring
collapsed
expanded


  
CICro*integraseFhuD*att_sitesMW0753MW0754SAR0365SAR0369SAR0371SAR0372SAR0385SAV0786SAV0787SAV0788SAV0789SAV0790SAV0791SAV0792SAV0793SAV0794SAV0795SAV0796SAV0797SAV0798SAV0799SAV0801SAV0808SAV2026SAV2027SAR0375MW0751SAV0800EarSEBSEKSELTSST

References

1. Fitzgerald, J.R., Monday, S.R., Foster, T.J., Bohach, G.A., Hartigan, P.J., Meaney, W.J., Smyth, C.J., 2001. Characterization of a putative pathogenicity island from bovine Staphylococcus aureus encoding multiple superantigens. J. Bacteriol. 183, 63–70.

2. Holden MT, Feil EJ, Lindsay JA, et al., and Parkhill J. 2004. Complete genomes of two clinical Staphylococcus aureus strains: evidence for the rapid evolution of virulence and drug resistance. Proc Natl Acad Sci U S A. 101(26):9786-91.

3. Kuroda M, Ohta T, Uchiyama I, et al., Ogasawara N, Hayashi H, Hiramatsu K. 2001. Whole genome sequencing of meticillin-resistant Staphylococcus aureus. Lancet, 357(9264):1225-40.

4. Novick RP. 2003. Mobile genetic elements and bacterial toxinoses: the superantigen-encoding pathogenicity islands of Staphylococcus aureus. Plasmid 49(2):93-105.

5. Ruzin, A., Lindsay, J., Novick, R.P., 2001. Molecular genetics of SaPI1—a mobile pathogenicity island in Staphylococcus aureus. Mol. Microbiol. 41, 365–377.

6. Yarwood J.M., J.K. McCormick, M. L. Paustian, P.M. Orwin, V. Kapur, and P. M. Schlievert. 2002. Characterization and expression analysis of Staphylococcus aureus pathogenicity island 3. Implications for the evolution of staphylococcal pathogenicity islands. J. Biol. Chem. 277(15):13138-13147